Organism: Acinetobacter baumannii (strain SDF)

Sub-pathway: betaine aldehyde from choline (cytochrome c reductase route)
Step 1 of 1: Oxygen-dependent choline dehydrogenase, gene betA (ABSDF2440), UniProt B0VST3, EC 1.1.99.1, 1.2.1.8
  choline + A = betaine aldehyde + AH2 [RHEA:17433]
  betaine aldehyde + NAD(+) + H2O = glycine betaine + NADH + 2 H(+) [RHEA:15305]
  Cofactors: FAD
  Evidence for the pathway: by sequence model

Sub-pathway: betaine from betaine aldehyde
Step 1 of 1: Betaine aldehyde dehydrogenase, gene betB (ABSDF2439), UniProt B0VST2, EC 1.2.1.8
  betaine aldehyde + NAD(+) + H2O => glycine betaine + NADH + 2 H(+) [RHEA:15305]
  Cofactors: K(+)
  Evidence for the pathway: by sequence model

Pathway: betaine biosynthesis via choline pathway (amine and polyamine biosynthesis) in Acinetobacter baumannii (strain SDF).
